choline degradation I (MetaCyc pathway; reactions matched in BKMS-react)

1. choline + acceptor = betaine aldehyde + reduced acceptor
   enzyme: choline dehydrogenase (EC 1.1.99.1) [Homo sapiens CHDH; Mus musculus Chdh; Escherichia coli K-12 betA]
   note: natural substrates, generic
   ids: KEGG R01025; MetaCyc CHD-RXN; BRENDA BR36747
2. betaine aldehyde + NAD+ + H2O = betaine + NADH + 2 H+
   enzyme: aminobutyraldehyde dehydrogenase (EC 1.2.1.19) [Homo sapiens ALDH1A1, ALDH9A1, ALDH2; Mus musculus Aldh1a1, Aldh9a1, Aldh2; Escherichia coli K-12 patD, puuC; Arabidopsis thaliana ALDH10A8, ALDH10A9]; glycolaldehyde dehydrogenase (EC 1.2.1.21) [Escherichia coli K-12 aldA]; succinate-semialdehyde dehydrogenase (NAD+) (EC 1.2.1.24) [Homo sapiens ALDH2, ALDH5A1; Mus musculus Aldh2, Aldh5a1; Escherichia coli K-12 puuC; Arabidopsis thaliana ALDH5F1]; aldehyde dehydrogenase (NAD+) (EC 1.2.1.3) [Homo sapiens ALDH1A1, ALDH1B1, ALDH3A2, ALDH3B2, ALDH7A1, ALDH9A1, ALDH2; Mus musculus Aldh1a1, Aldh1a7, Aldh1b1, Aldh3a2, Aldh3b2, Aldh3b3, Aldh7a1, Aldh9a1, Aldh2; Saccharomyces cerevisiae S288C ALD2, ALD3, HFD1; Arabidopsis thaliana ALDH22A1, ALDH2B4, ALDH2B7, ALDH2C4, ALDH3F1, ALDH3H1, ALDH3I1, ALDH7B4; Bacillus subtilis subsp. subtilis str. 168 ywdH, aldX, dhaS, aldY]; 4-trimethylammoniobutyraldehyde dehydrogenase (EC 1.2.1.47) [Homo sapiens ALDH9A1; Mus musculus Aldh9a1; Arabidopsis thaliana ALDH10A8, ALDH10A9]; betaine-aldehyde dehydrogenase (EC 1.2.1.8) [Homo sapiens ALDH7A1; Mus musculus Aldh7a1; Escherichia coli K-12 betA, betB; Arabidopsis thaliana ALDH10A8, ALDH10A9; Bacillus subtilis subsp. subtilis str. 168 gbsA]
   note: natural substrates
   ids: KEGG R02565; MetaCyc BADH-RXN; SABIO-RK 2478; BRENDA BR36784
Gene names in square brackets are Swiss-Prot proteins with that EC number.